Main biological pathway responses to acute Cd exposure in oysters
Exploration of Response Mechanisms in the Gills of Pacific Oyster (Crassostrea gigas) to Cadmium Exposure through Integrative Metabolomic and Transcriptomic Analyses. Luyao Dong, et al. Animals (Basel). 2024 Aug;14(16). PMC11350665, F7

Main biological pathway responses to acute Cd exposure in oysters. The blue boxes represent four core Cd exposure response pathways. The orange boxes represent DEMs associated with the main pathways. The green boxes represent downregulated DEGs related to the main pathways. The red elliptical frames represent upregulated DEGs associated with the main pathways

Text mining of the figure suggests these Homo sapiens genes: CD2, ABCC4, ABCC3, ABCB1, ABCA1, FASN, MGST3, LAP3, MT-TA
